Pathway figure: Genome-Wide Identification of Differentially Expressed Genes Associated with the High Yielding of Oleoresin in Secondary Xylem of Masson Pine (Pinus massoniana Lamb) by Transcriptomic Analysis
Paper: Genome-Wide Identification of Differentially Expressed Genes Associated with the High Yielding of Oleoresin in Secondary Xylem of Masson Pine (Pinus massoniana Lamb) by Transcriptomic Analysis. Qinghua Liu, et al. PLoS One. 2015;10(7):e0132624. PMC4500461, F2
Automatic matches of the figure's words to Homo sapiens gene names (unchecked): MVK, PMVK, MVD, KLHL27

Caption: The number of unigenes homologous to gene families encoding these enzymes was provided in parentheses. The enzymes highlighted with red fonts showed that DEGs were detected in gene families encoding these enzymes. DXS: 1-deoxy-dxylulose-5-phosphate synthase; DXR: 1-deoxy-D-xylulose-5-phosphate reductoisomerase; MCT: 4-diphosphocytidyl-2Cmethyl-D-erythritol synthase; CMK: 4-diphosphocytidyl-2C–methyl-D-erythritol kinase; MECPS: 2C-methyl-D-erythritol 4-phosphate cytidylyltransferase; HDS: 1-hydroxy-2-methyl-2-(E)-butenyl-4-diphosphate synthase; HDR: 1-hydroxy-2-methyl-2-(E)-butenyl-4-diphosphate reductase; AACT: acetoacetyl-CoA thiolase; HMGS: 3-hydroxy-3-methylglutaryl-CoA synthase; HMGR: 3-hydroxy-3-methylglutaryl-CoA reductase; MVK: mevalonate kinase; PMVK: phosphomevalonate kinase; MVD: mevalonate diphosphate decarboxylase; IPPI: isopentenyl-diphosphate isomerase; FPPS: farnesyl diphosphate synthase; GPPS: geranyl diphosphate synthase; SesquiTPS: Sesquiterpene synthase; MonoTPS: Monoterpene synthase; DiTPS: Diterpene synthase; CYP720B: Abietadienol/abietadienal oxidase PtAO.
